EC 3.4.11.3, cystinyl aminopeptidase (SABIO-RK enzyme)
Other names: cystyl-aminopeptidase; oxytocinase; cystine aminopeptidase; L-cystine aminopeptidase; oxytocin peptidase; vasopresssinase
Class: Hydrolases > Acting on peptide bonds (peptide hydrolases) > Aminopeptidases

Reactions measured:
- H2O + Arginine-4-nitroanilide <-> Arginine + 4-Nitroaniline
- H2O + L-Cysteine-p-nitroanilide <-> L-Cysteine + 4-Nitroaniline
- H2O + L-Leucinyl-p-nitroanilide <-> L-Leucine + 4-Nitroaniline